Mitochondrial ATP production, decreased leads to Increase, Cytotoxicity (renal tubular cell)
Key event relationship 1682, AOP-Wiki
Upstream event: Mitochondrial ATP production, decreased
Downstream event: Increase, Cytotoxicity (renal tubular cell)

Part of:
- Renal protein alkylation leading to kidney toxicity (AOP 258)